Globoside NeuAc(a2-8)-MSGG (d18:1(4E))

SwissLipids class SLM:000758200.
Synonyms: alpha-NeuAc-(2->8)-alpha-NeuAc-(2->3)-beta-D-Gal-(1->3)-beta-D-GalNAc-(1->3)-alpha-D-Gal-(1->4)-beta-D-Gal-(1->4)-beta-D-Glc-(1<->1')-N-acylsphingosine
Parent class: Globoside NeuAc(a2-8)-MSGG 
Formula: C73H121N4O44R
SMILES: [C@H]([C@@H](/C=C/CCCCCCCCCCCCC)O)(NC(=O)*)CO[C@@H]1O[C@@H]([C@@H](O[C@@H]2O[C@@H]([C@H](O[C@@H]3[C@@H]([C@@H](O[C@H]4[C@@H]([C@H]([C@H]([C@H](O4)CO)O)O[C@H]5[C@@H]([C@@H](O[C@]6(O[C@@]([C@@H]([C@H](C6)O)NC(C)=O)([H])[C@@H]([C@@H](CO[C@]7(O[C@@]([C@@H]([C@H](C7)O)NC(C)=O)([H])[C@@H]([C@@H](CO)O)O)C([O-])=O)O)O)C([O-])=O)[C@H]([C@@H](CO)O5)O)O)NC(C)=O)[C@H]([C@@H](CO)O3)O)O)[C@@H]([C@H]2O)O)CO)[C@@H]([C@H]1O)O)CO
ChEBI: CHEBI:140805
Lipid structures in the class: 85